KNG1: innate immunity interactions
Curated in InnateDB. Organism: Homo sapiens.

Complex of 103 interactors (physical association). anti bait coimmunoprecipitation, peripheral blood, PMID 22278372
ZNF562 interacts with KNG1 (physical association). anti tag coimmunoprecipitation, epithelial cell, embryonic kidney cell line, PMID 26186194